Degs1 (MGI:MGI:1097711)
GO-CAM causal activity model. Organism: Mus musculus.

Annotated activities:
- Degs1 acts causally upstream of or within ceramide biosynthetic process [mutant phenotype: PMID 22984457]
- Degs1 acts causally upstream of or within positive regulation of apoptotic process [mutant phenotype: PMID 22984457]
- Degs1 has sphingolipid delta-4 desaturase activity [mutant phenotype: PMID 22984457]